TMEM67 (Homo sapiens): relations recorded in Comparative Toxicogenomics Database
Gene-to-gene relations here were derived automatically, often by joining two papers through a shared chemical. They need not mean that one gene acts on the other.

TMEM67 has its expression controlled by TP53 [PMID 19946333].
TMEM67 is affected by (-)-epigallocatechin 3-gallate [PMID 22079256]; CGP 52608 [PMID 28238834]; aflatoxin M1 [PMID 30928695]; all-trans-retinoic acid [PMID 33167477]; aristolochic acid A [PMID 33212167]; avobenzone [PMID 31016361]; benzo[a]pyrene [PMID 20106945, 27901495]; bisphenol A [PMID 22576693, 25181051, 28159858, 30816183]; cadmium atom [PMID 35301059]; copper(II) sulfate [PMID 19549813]; cyclosporin A [PMID 20106945]; ethyl methanesulfonate [PMID 23649840]; formaldehyde [PMID 23649840]; methyl methanesulfonate [PMID 23649840]; methylmercury chloride [PMID 28001369]; ochratoxin A [PMID 29098329]; paracetamol [PMID 26690555]; potassium chromate [PMID 22079256]; quercetin [PMID 21632981]; sunitinib [PMID 31533062]; tris(2-butoxyethyl) phosphate [PMID 29024780].
TMEM67 is in a complex with RORA.